enolase (Enolase, eno, UniProt A6V1F3)

Organism: Pseudomonas paraeruginosa PA7
EC: 4.2.1.11
Copies in the complex: 2

Reactions catalysed
2-Phosphoglyceric acid <=> Water + Phosphoenolpyruvic acid
2-Phospho-D-glyceric acid => Phosphoenolpyruvic acid + Water

Function
Catalyzes the reversible conversion of 2-phosphoglycerate into phosphoenolpyruvate. It is essential for the degradation of carbohydrates via glycolysis.